Glycerolipid/phospholipid pathway (acyl chain 36:1) (GP_C36_1_mouse_v4_lipids_2)

LIPID MAPS Pathway Editor map (mouse macrophage lipidomics).

Glycerol-3-P => 1-acyl-PA; enzyme: Gpam
Glycerol-3-P => 2-acyl-PA; enzyme: Pnpla3
1-acyl-PA => PA(36:1); enzyme: Agpat6
2-acyl-PA => PA(36:1)
PA(36:1) => CDP-DAG; enzyme: Cds1
CDP-DAG => PI(36:1); enzyme: Cdipt
CDP-DAG => PGP
PGP => PG(36:1)
PG(36:1) + CDP-DAG => Cardiolipin; enzyme: Cls
PA(36:1) + Ppap2a => DG(16:0/20:1)_16:0
DG(16:0/20:1)_16:0 => PA(36:1); enzyme: Dgkz
DG(16:0/20:1)_16:0 + CDP-Choline => PC(36:1); enzyme: Chpt1
Choline-P => CDP-Choline; enzyme: Pcyt1a
Choline => Choline-P; enzyme: Chkb
PC(36:1) => Choline + PA(36:1); enzyme: Pld1
PE-(Me)2 => PC(36:1)
PE-Me => PE-(Me)2
PE(36:1) => PE-Me; enzyme: Pemt
CDP-Etn => PE(36:1)
Etn-P => CDP-Etn; enzyme: Pcyt2
1-acyl-PE => PE(36:1); enzyme: Pla2g1b
PC(36:1) => 1-acyl-PC; enzyme: Pla2g1b
PC(36:1) => PS(36:1); enzyme: Ptdss1
PE(36:1) => PS(36:1); enzyme: Ptdss2
PS(36:1) => PE(36:1); enzyme: Pisd
Etn => Etn-P; enzyme: Etnk1
PE(36:1) => PA(36:1); enzyme: Pld1